ZRANB2 (zinc finger, RAN-binding domain containing 2)
Signalling relations curated in SPIKE. Organism: Homo sapiens.

- Upstream: ATM regulates (effect not stated) ZRANB2 by phosphorylation [Matsuoka 2007, PMID 17525332]
- Interacts with: ARRB1 (Y2H) [PMID 17145710, 17353931]; ARRB2 (IP) [PMID 17620599]; SRSF2 (IP) [PMID 16713569]; AKAP17A (Y2H) [PMID 16982639, 17145710]